ModelSEED biochemistry: reactions without an EC number (Primary Database) (part 35 of 108)

21104 reactions.

Acetyl-CoA + (5Z)-tetradec-5-enoyl-CoA <=> CoA + 3-oxo-(7Z)-hexadecenoyl-CoA
  unnamed reaction, rxn45305; dG'0 7.4 +/- 0.4 kcal/mol (eQuilibrator); MetaCyc RXN-17782; Rhea 47444, 47445, 47446, 47447
S-Adenosyl-L-methionine + (S)-Norlaudanosoline <=> S-Adenosyl-homocysteine + H+ + 6-O-Methylnorlaudanosoline
  unnamed reaction, rxn45306; MetaCyc RXN-19907
NAD + D-Glyceryl-ACP <=> NADH + H+ + 2-hydroxy-3-oxopropanoyl-ACP
  unnamed reaction, rxn45307; MetaCyc RXN-16915
4 O2 + Heme + 2 H+ + 5 Donor-H2 <=> 4 H2O + Formaldehyde + Fe+2 + 5 Acceptor + 10-oxo-beta-bilirubin
  unnamed reaction, rxn45308; MetaCyc RXN-14697; not balanced as written (CPDFORMERROR)
2 H2O + DNA-thymidine-dimer <=> 2 DNA-containing-a-Apyrimidinic-Sites + 4a,4b-dimethylhexahydro-1,3,6,8-tetraazabiphenylene-2,4,5,7-tetrone
  unnamed reaction, rxn45310; MetaCyc 3.2.2.17-RXN
H2O + S-benzyl-glutatione <=> Glycine + S-benzyl-gamma-glutamylcysteine
  unnamed reaction, rxn45311; dG'0 -2.5 +/- 0.6 kcal/mol (eQuilibrator); MetaCyc RXN-19571
S-Adenosyl-L-methionine + 11-hydroxyvittatine <=> S-Adenosyl-homocysteine + H+ + hemanthamine
  unnamed reaction, rxn45312; MetaCyc RXN-18141
Acetyl-CoA + 3,4-AHBA <=> CoA + 3-acetylamino-4-hydroxybenzoate
  unnamed reaction, rxn45313; dG'0 -7.1 +/- 0.8 kcal/mol (eQuilibrator); MetaCyc RXN-13870; Rhea 56316, 56317, 56318, 56319
Hydroperoxy-icosatetraenoates <=> H2O + Oxoicosatetraenoates
  unnamed reaction, rxn45316; MetaCyc RXN-14946; not balanced as written (CPDFORMERROR)
3,5-dioxo-6-[4,5,7-trihydroxy-3-(3-oxobutanoyl)naphthalen-2-yl]hexanoate => H2O + H+ + Tcm F2
  ElmJ, rxn45317; MetaCyc RXN-15412
O2 + 5-Epiaristolochene + Reduced flavin <=> H2O + H+ + Flavin + 1beta-hydroxy-5-epiaristolochene
  unnamed reaction, rxn45318; MetaCyc RXN-4801
Acetyl-CoA + (11Z)-tetradec-11-enol <=> CoA + (11Z)-tetradec-11-en-1-yl acetate
  unnamed reaction, rxn45319; dG'0 0.1 +/- 0.6 kcal/mol (eQuilibrator); MetaCyc RXN-16552
H2O + gypenoside XVII <=> D-Glucose + ginsenoside F2
  unnamed reaction, rxn45320; dG'0 -1.7 +/- 0.4 kcal/mol (eQuilibrator); MetaCyc RXN-14723
H2O + Pullulans <=> 2 Amylotriose
  unnamed reaction, rxn45321; MetaCyc RXN-12302; not balanced as written (MI:C:-18/H:-28/O:-15/R:-2)
H2O + S-Adenosyl-L-methionine + CPD-18867 <=> L-Methionine + H+ + 5'-Deoxyadenosine + 7-hydroxy-bacteriochlorophyllide-c
  unnamed reaction, rxn45322; MetaCyc RXN-17454
Decanoyl-CoA + N4-hydroxy-1-aminopropane <=> CoA + N3-decanoyl-N3-hydroxy-1,3-diaminopropane
  unnamed reaction, rxn45326; MetaCyc RXN-19514
UDP-glucose + Luteolin => UDP + 2 H+ + Orientin
  unnamed reaction, rxn45327; MetaCyc RXN-9081
GSH + Dichloroacetate <=> H+ + Cl- + S-(2-chlorocarboxymethyl)-glutathione
  unnamed reaction, rxn45328; MetaCyc RXN-19611
H2O + 2 NAD + O2 + trimethylaminoacetone => 2 NADH + CO2 + 3 H+ + BET
  unnamed reaction, rxn45329; MetaCyc RXN-5882
O2 + m-Cresol + Reduced flavin <=> H2O + H+ + Flavin + 1,4-dihydroxy-2-methylbenzene
  unnamed reaction, rxn45330; MetaCyc RXN-15472
2 H+ + 2 e- + Acceptor <=> Donor-H2
  unnamed reaction, rxn45331; MetaCyc RXN-15863; not balanced as written (CPDFORMERROR)
H2O + 2 Decanoyl-CoA <=> 2 CoA + H+ + (2R)-2-octyl-3-oxododecanoate
  unnamed reaction, rxn45332; dG'0 -0.5 +/- 0.7 kcal/mol (eQuilibrator); MetaCyc RXN-18567
O2 + Carbon disulfide + Reduced flavin <=> H2O + H+ + Flavin + sulfinylidenemethanethione
  unnamed reaction, rxn45334; MetaCyc RXN-19031
Isovaleryl-CoA + 3-acetylneosolaniol <=> CoA + 3-acetyl T-2
  3-acetylneosolaniol acyltransferase, rxn45337; MetaCyc RXN-17041
H2O + 2-hydroxy-5-methyl-6-oxohexa-2,4-dienoate => Acetate + H+ + (2Z)-2-hydroxypenta-2,4-dienoate
  unnamed reaction, rxn45338; dG'0 -14.7 +/- 0.7 kcal/mol (eQuilibrator); MetaCyc 2-OH-6-OXOHEPTA-2-4-DIENOATE-HYDR-RXN
H2O + 1,5-glucarolactone <=> H+ + Glucarate
  unnamed reaction, rxn45339; dG'0 -4.7 +/- 0.6 kcal/mol (eQuilibrator); MetaCyc RXN-15921
S-Adenosyl-L-methionine + Oxyayanin B <=> S-Adenosyl-homocysteine + H+ + 3,6,7,4'-tetramethylquercetagetin
  6-hydroxy 3,7,4'-methylquercetagetin 6-methyltransferase, rxn45340; MetaCyc RXN-13843
4-Coumaroyl-CoA + kaempferol 3-O-(6"-O-feruloyl)-glucoside <=> CoA + kaempferol 3-O-(3"-O-p-coumaroyl, 6"-O-feruloyl)-glucoside
  kaempferol 3-(6"-O-feruloyl)-glucoside 3"-coumaroyltransferase, rxn45342; dG'0 0.2 +/- 0.6 kcal/mol (eQuilibrator); MetaCyc RXN-13953
4-Coumaroyl-CoA + Tribuloside <=> CoA + kaempferol 3-O-(4",6"-O-di-p-coumaroyl)-glucoside
  kaempferol 3-glucoside-(6"-O-coumaroyl)-glucoside 4"-coumaroyltransferase, rxn45343; dG'0 0.2 +/- 0.6 kcal/mol (eQuilibrator); MetaCyc RXN-13954
5 NADPH + 4 S-Adenosyl-L-methionine + Acetyl-CoA + 6 H+ + 6 Malonyl-CoA + ACP <=> 5 H2O + 5 NADP + 7 CoA + 6 CO2 + 4 S-Adenosyl-homocysteine + CPD-17997
  fusaridione synthetase, rxn45344; MetaCyc RXN-16698; not balanced as written (CI:1)
NADPH + O2 + H+ + 2-Methoxy-6-polyprenyl-phenols <=> H2O + NADP + 2-Methoxy-6-Polyprenyl-14-Benzoquinols
  unnamed reaction, rxn45345; MetaCyc RXN-18460
9 H+ + 9 Malonyl-CoA + Propionyl-CoA + Polyketide-ACP-Proteins <=> 10 CoA + 9 CO2 + 3,5,7,9,11,13,15,17,19-nonaoxohenicosanoyl-[acp]
  unnamed reaction, rxn45346; MetaCyc RXN-14846
Malonyl-acyl-carrierprotein- + a cis,cis-delta11,23-C42:2-[acp] <=> CO2 + ACP + a cis,cis-delta13,25-3-oxo-C44:2-[acp]
  cis,cis-delta13,25-3-oxo-C44:2-[acyl-carrier protein] synthase, rxn45347; MetaCyc RXN1G-32
beta-tabtoxin <=> N-[(2S,5S)-5-(aminomethyl)-5-hydroxy-6-oxopiperidine-2-carbonyl]-L-threonine
  unnamed reaction, rxn45348; dG'0 -0.8 +/- 0.5 kcal/mol (eQuilibrator); MetaCyc RXN-19259
Glycerol-3-phosphate + ACYL-COA <=> CoA
  unnamed reaction, rxn45349; MetaCyc RXN-1381; not balanced as written (MI:C:-4/H:-6/O:-7/P:-1/R:-1|CI:2)
O2 + Reduced flavin + [4-(5,5-dimethylcyclohex-1-en-1-yl)-cyclohex-1-en-1-yl] methanol <=> 2 H2O + H+ + Flavin + 4-(5,5-dimethylcyclohex-1-en-1-yl)cyclohex-1-ene-1-carbaldehyde
  unnamed reaction, rxn45350; MetaCyc RXN-12657
H2O + D-aminoacyl-tRNAs <=> D-Amino-Acids + tRNAs
  unnamed reaction, rxn45352; MetaCyc RXN-15041
Acetyl-CoA + Spermine => CoA + H+
  unnamed reaction, rxn45357; MetaCyc RXN-9939; not balanced as written (MI:C:-12/H:-31/N:-4/O:-1|CI:-3)
UDPglucuronate + 3,9-dihydroxy-urolithin => UDP + H+ + isourolithin A 3-O-glucuronide
  unnamed reaction, rxn45358; dG'0 -17.4 +/- 0.5 kcal/mol (eQuilibrator); MetaCyc RXN-19226
ADP => ATP + dADP
  unnamed reaction, rxn45359; MetaCyc DADPKIN-RXN; not balanced as written (MI:C:-10/H:-12/N:-5/O:-12/P:-3|CI:4)
H2O + Dichloroacetate <=> Glyoxalate + 2 H+ + 2 Cl-
  unnamed reaction, rxn45360; MetaCyc RXN-19609
ETF-Oxidized + indole-3-propionate <=> 3-(3-indolyl)acrylic acid + ETF-Reduced
  unnamed reaction, rxn45361; MetaCyc RXN-19885
NADH + O2 + H+ + 3,3'-dihydroxy-4,4'-diketo-beta,beta-carotene => H2O + NAD + 2-hydroxyastaxanthin
  unnamed reaction, rxn45362; MetaCyc RXN-16436
-4-(6-hydroxy-5,5-dimethylcyclohex-1-en-1-yl)cyclohex-1-ene-1-carboxylic acid => 4 H+ + zealexin C3
  unnamed reaction, rxn45363; MetaCyc RXN-19640; not balanced as written (CI:4)
O2 + Nocardicin G => H2O + Nocardicin E
  unnamed reaction, rxn45364; MetaCyc RXN-17834
3 O2 + N1,N5,N10-Triferuloyl spermidine + 3 Reduced flavin <=> 3 H2O + 3 H+ + 3 Flavin + N1,N5,N10-Tri-(hydroxyferuloyl)-spermidine
  unnamed reaction, rxn45367; MetaCyc RXN-11262
2 Oxidized-ferredoxins <=> 2 Reduced-ferredoxins
  unnamed reaction, rxn45368; MetaCyc RXN-16059; not balanced as written (CI:-2)
2 ATP + 2 p-hydroxyphenylpyruvate => 2 PPi + 2 AMP + H+ + 2,5-Dihydroxy-3,6-bis(4-hydroxyphenyl)-1,4-benzoquinone
  unnamed reaction, rxn45370; MetaCyc RXN-15606
H2O + GTP + Taurine + Acceptor + METHYLENE-THF-GLU-N + tRNA-uridines <=> Phosphate + GDP + 2 H+ + Donor-H2 + tRNA-containing-5-taurinomethyluridine + DIHYDROFOLATE-GLU-N
  unnamed reaction, rxn45371; MetaCyc RXN-16822; not balanced as written (CPDFORMERROR)
H2O + 3-oxododecanoyl-acp <=> H+ + 3-Oxododecanoate + ACP
  unnamed reaction, rxn45372; MetaCyc RXN-15281
GDP-beta-L-fucose + aNeuAc-23-bGal-13-bGlcNAC-R <=> GDP + H+ + sLea-Antigen
  unnamed reaction, rxn45374; MetaCyc RXN-18257
3 ATP + L-Alanine + L-Tryptophan + Anthranilate => H2O + 3 PPi + 3 AMP + 2 H+ + FQF
  unnamed reaction, rxn45375; MetaCyc RXN-15746
H2O + L-methionyl-L-seryl-Protein <=> L-Methionine + N-terminal-L-Serine
  unnamed reaction, rxn45376; MetaCyc RXN-17876
ATP + L-Valine + 3-{[(2E)-4-amino-4-oxobut-2-enoyl]amino}-L-alanine <=> ADP + Phosphate + H+ + N-[(2S)-3-{[(2E)-4-amino-4-oxobut-2-enoyl]amino}-2-methylpropanoyl]-L-valine
  unnamed reaction, rxn45377; MetaCyc RXN-16291; Rhea 44344, 44345, 44346, 44347
O2 + 5S-Hydroperoxy-18R-HEPE + 2 Donor-H2 <=> 2 H2O + Resolvin E1 + 2 Acceptor
  unnamed reaction, rxn45378; MetaCyc RXN66-496; not balanced as written (CPDFORMERROR)
NADH + O2 + H+ + 2-Nitrotoluene => NAD + Nitrite + 3-Methylcatechol
  unnamed reaction, rxn45379; MetaCyc RXN-8819; Rhea 57768, 57769, 57770, 57771
UDP-glucose + kaempferide 3-O-beta-D-glucopyranosyl -(1->2)-O-alpha-L-rhamnoside <=> UDP + H+ + kaempferide 3-O-beta-D-glucopyranosyl-(1->2)-O-[alpha-L-rhamnopyranosyl-(1->6)]-beta-D-glucopyranoside
  kaempferide 3-glucopyranosyl L-rhamnoside glucosyltransferase, rxn45380; dG'0 -1.4 +/- 0.6 kcal/mol (eQuilibrator); MetaCyc RXN-13943
O2 + 2 H+ + Corticosterone + 2 Reduced-adrenal-ferredoxins <=> H2O + 2 Oxidized-adrenal-ferredoxins
  unnamed reaction, rxn45381; MetaCyc RXN66-360; not balanced as written (MI:C:-21/H:-30/O:-5)
DMAPP + terpendole I <=> PPi + terpendole J
  terpendole I dimethylallyltransferase, rxn45382; MetaCyc RXN-15961
GTP + 2 Hydrogen oxide => H2O + H+ + 8-oxo-GTP
  unnamed reaction, rxn45387; MetaCyc RXN-11409
DMAPP + 6-hydroxy-deoxybrevianamide E => PPi + notoamide S
  unnamed reaction, rxn45390; MetaCyc RXN-16105; Rhea 62344, 62345, 62346, 62347
NADP + 3-Beta-Hydroxysterols <=> NADPH + H+ + 3-Oxosteroids
  unnamed reaction, rxn45391; MetaCyc RXN-13686; Rhea 34787, 34788, 34789, 34790
4-Coumaroyl-CoA + quercetin 3-O-(6"-O-feruloyl)-glucoside <=> CoA + quercetin 3-O-(3"-O-p-coumaroyl, 6"-O-feruloyl)-glucoside
  unnamed reaction, rxn45392; dG'0 0.2 +/- 0.6 kcal/mol (eQuilibrator); MetaCyc RXN-13988
O2 + H+ + 2 Reduced-ferredoxins + (25R)-26-oxocholest-4-en-3-one <=> H2O + 2 Oxidized-ferredoxins + (25R)-3-oxo-4-cholesten-26-oate
  unnamed reaction, rxn45394; MetaCyc RXN-17648
NADPH + H+ + porifersta-7,25(27)-dienol => NADP + 22-dihydrochondrillasterol
  unnamed reaction, rxn45397; dG'0 -15.4 +/- 0.4 kcal/mol (eQuilibrator); MetaCyc RXN-13893
O2 + Reduced flavin + 13-Desoxypaxilline <=> H2O + H+ + Paxilline + Flavin
  unnamed reaction, rxn45398; MetaCyc RXN-15501
CMP-N-acetylneuraminate + sLc4Cer <=> CMP + H+ + 36-isoLD1
  unnamed reaction, rxn45399; MetaCyc RXN-18310; Rhea 47884, 47885, 47886, 47887
O2 + 2 H+ + 1,2-(9Z,12Z-octadecadienoyl)-sn-glycero-3-phosphocholine + 2 FERROCYTOCHROME-B5 <=> 2 H2O + 1-18:3-2-18:2-phosphatidylcholine + 2 FERRICYTOCHROME-B5
  unnamed reaction, rxn45400; MetaCyc RXN-8323
S-benzyl-L-cysteine <=> Dehydroalanine + (mercaptomethyl)benzene
  unnamed reaction, rxn45401; MetaCyc RXN-19559; Rhea 64780, 64781, 64782, 64783
Malonyl-acyl-carrierprotein- + a cis,cis-delta7,19-C38:2-[acp] <=> CO2 + ACP + a cis,cis-delta9,21-3-oxo-C40:2-[acp]
  cis,cis-delta9,21-3-oxo-C40:2-[acyl-carrier protein] synthase, rxn45402; MetaCyc RXN1G-172
Acceptor + C86-trans-methoxy-mycolate-pks13 <=> Donor-H2
  3-oxo-C86-trans-methoxy-mycolate reductase, rxn45403; MetaCyc RXN1G-1528; not balanced as written (CPDFORMERROR)
H2O + Glycine + GTP + Acceptor + METHYLENE-THF-GLU-N + tRNA-2-thiouridine34 <=> Phosphate + GDP + 2 H+ + Donor-H2 + tRNA-containing-5-CarbMeAminome-2-ThioU + DIHYDROFOLATE-GLU-N
  unnamed reaction, rxn45404; MetaCyc RXN-18710; not balanced as written (CPDFORMERROR)
(nothing) => 2-oxindole-3-acetyl-asp
  unnamed reaction, rxn45405; MetaCyc RXN-3201; not balanced as written (MI:C:-14/H:-12/N:-2/O:-6|CI:2)
ETR-Quinones + (-)-dehydrodiconiferyl acid aldehyde gem-diol <=> H+ + ETR-Quinols + (-)-DCA-CC
  unnamed reaction, rxn45406; MetaCyc RXN-15822
O2 + delta5-Avenasterol + Reduced flavin <=> H2O + H+ + Flavin + (22alpha)-hydroxy-isofucosterol
  unnamed reaction, rxn45408; MetaCyc RXN-7877
UDP-glucose + Wogonin <=> UDP + H+ + wogonin 7-O-beta-D-glucoside
  unnamed reaction, rxn45409; dG'0 -17.8 +/- 0.5 kcal/mol (eQuilibrator); MetaCyc RXN-14239
O2 + Kaurenic acid + Reduced flavin <=> H2O + H+ + (-)-Kaur-16-en-7beta-ol-19-oic acid + Flavin
  ent-kaurenoate monooxygenase, rxn45411; MetaCyc 1.14.13.79-RXN
H2O + 1,6,8-trimethylallantoate => Glyoxalate + Methylurea + 1,3-Dimethylurea
  unnamed reaction, rxn45412; MetaCyc RXN-17332
O2 + H+ + protodeoxyviolaceinate + NADH-P-OR-NOP <=> H2O + deoxyviolaceinate + NAD-P-OR-NOP
  unnamed reaction, rxn45413; MetaCyc RXN-13344
D-idonate => H2O + 2-Dehydro-3-deoxy-D-galactonate
  unnamed reaction, rxn45416; dG'0 -8.6 +/- 0.3 kcal/mol (eQuilibrator); MetaCyc RXN-13775
O2 + 2 H+ + 2 2,4-Dibromophenol + 2 Reduced-ferredoxins <=> 2 H2O + 2 Oxidized-ferredoxins + 2,6-dibromo-4-(2,4-dibromophenoxy)phenol
  unnamed reaction, rxn45419; MetaCyc RXN-19064
O2 + 2 H+ + (-)-Camphor + 2 Reduced-Putidaredoxins <=> H2O + (-)-3-exo-hydroxycamphor + 2 Oxidized-Putidaredoxins
  unnamed reaction, rxn45420; MetaCyc RXN-13041
NADPH + O2 + H+ + stipitalide => H2O + NADP + stipitaldehydate
  unnamed reaction, rxn45421; MetaCyc RXN-16830
H+ + Malonyl-CoA + densipoloyl-CoA <=> CoA + CO2 + 3-oxo-(11Z,17Z)-14R-hydroxy-icosa-11,17-dienoyl-CoA
  unnamed reaction, rxn45422; MetaCyc RXN-16153
isovitexin-7-O-xyloside + UDP-L-ARABINOSE <=> UDP + H+ + isovitexin 7-O-xylosyl 2''-O-arabinoside
  isovitexin 7-O-xyloside 2''-o-arabinosyltransferase, rxn45426; dG'0 -1.5 +/- 0.5 kcal/mol (eQuilibrator); MetaCyc RXN-16839
Acetyl-CoA + D-(1-Aminoethyl)phosphonate => CoA + [(1R)-1-acetamidoethyl]phosphonate
  unnamed reaction, rxn45428; MetaCyc RXN-17961
NAD + L-Iditol <=> NADH + H+ + keto-L-sorbose
  unnamed reaction, rxn45429; MetaCyc L-IDITOL-2-DEHYDROGENASE-RXN; Rhea 10160, 10161, 10162, 10163
8-O-methylfusarubin => 8-O-methylfusarubin alcohol
  unnamed reaction, rxn45430; MetaCyc RXN-16862
2 O2 + H2O2 + Heme + 2 H+ + Acceptor <=> 2 CO + Fe+3 + Donor-H2 + tripyrrole + hematinate
  unnamed reaction, rxn45431; MetaCyc RXN-17522; not balanced as written (CPDFORMERROR)
O2 + 2-Oxoglutarate + Caffeoyl-CoA => CO2 + Succinate + 2,4,6-trihydroxycinnamoyl-CoA
  unnamed reaction, rxn45432; MetaCyc RXN-16762
3R-7Z-3-hydroxy-hexadec-7-enoyl-ACPs <=> H2O + 2E-7Z-hexadeca-2-7-dienoyl-ACPs
  unnamed reaction, rxn45433; MetaCyc RXN-16623
Acceptor + dihydropapaverine <=> Papaverine + Donor-H2
  unnamed reaction, rxn45434; MetaCyc RXN-14873; not balanced as written (CPDFORMERROR)
O2 + Gibberellin A7 + Reduced flavin <=> H2O + H+ + Gibberellin + Flavin
  unnamed reaction, rxn45435; MetaCyc RXN-7621
Acceptor + (S)-tetrahydropapaverine <=> H+ + Donor-H2 + dihydropapaverine
  unnamed reaction, rxn45436; MetaCyc RXN-14872; not balanced as written (CPDFORMERROR)
NADP + 24(25)-dihydrocycloartenol => NADPH + H+ + Cycloartenol
  unnamed reaction, rxn45437; MetaCyc RXN-4282
O2 + N-Hydroxy-L-tyrosine + Reduced flavin <=> H2O + H+ + N,N-Dihydroxy-L-tyrosine + Flavin
  CYP79A1, rxn45438; MetaCyc RXN-7748
UDP-N-acetylglucosamine + Glycoprotein-L-serine-or-L-threonine <=> UDP + H+ + D-Glc-NAc--Glycoproteins
  unnamed reaction, rxn45440; MetaCyc RXN-15205
e- + 2,2'-azino-bis-(3-ethylbenzothiazoline-6-sulfonate) radical cation <=> H+ + 2,2'-azino-bis-(3-ethylbenzothiazoline-6-sulfonate)
  unnamed reaction, rxn45442; MetaCyc RXN-12364; not balanced as written (MI:R:-1|CI:-1)
H+ + Malonyl-CoA + Arachidonyl-CoA <=> CoA + CO2 + (7Z,10Z,13Z,16Z)-3-oxodocosa-7,10,13,16-tetraenoyl-CoA
  unnamed reaction, rxn45443; MetaCyc RXN-16079; Rhea 36475, 36476, 36477, 36478
ATP + CoA + 5-Aminolevulinate <=> PPi + AMP + 5-aminolevulinyl-CoA
  5-aminolevulinyl-CoA synthase, rxn45445; dG'0 -2.1 +/- 0.4 kcal/mol (eQuilibrator); MetaCyc RXN-15714
1-Phosphatidyl-2-O-D-Ala-Glycerol + CPD-19309 <=> L-1-PHOSPHATIDYL-GLYCEROL + CPD-19310
  unnamed reaction, rxn45447; MetaCyc RXN-18018
O2 + 2-Oxoglutarate + H+ + Cl- + ambiguine H => H2O + CO2 + Succinate + ambiguine A
  unnamed reaction, rxn45448; MetaCyc RXN-19286
L-Alanine => Pyruvate + L-Tyrosine
  unnamed reaction, rxn45449; MetaCyc RXN3O-4157; not balanced as written (MI:C:-9/H:-7/O:-4|CI:1)
O2 + beta-Amyrin + Reduced flavin <=> H2O + H+ + Flavin + 11alpha-Hydroxy-beta-amyrin
  unnamed reaction, rxn45450; MetaCyc RXN-12681
2 ATP + 6 H+ + 2 cob(I)yrinate a,c-diamide-[corrinoid adenosyltranferase] <=> 2 Triphosphate + 2 Adenosyl cobyrinate diamide + 2 RH
  unnamed reaction, rxn45451; MetaCyc R344-RXN
H+ + 1-mononitroglycerin + NADH-P-OR-NOP <=> Nitrite + Glycerol + NAD-P-OR-NOP
  unnamed reaction, rxn45452; MetaCyc RXN-15256
O2 + 2 H+ + 16:1-delta9-CoA + 2 FERROCYTOCHROME-B5 <=> 2 H2O + 16:2-delta9,12-CoA + 2 FERRICYTOCHROME-B5
  unnamed reaction, rxn45453; MetaCyc RXN-9616
O2 + 2 H+ + Cortodoxone + 2 Reduced-adrenal-ferredoxins <=> H2O + Cortisol + 2 Oxidized-adrenal-ferredoxins
  unnamed reaction, rxn45455; MetaCyc RXN66-357
(E)-S-(1-butenyl) cysteine S-oxide <=> Dehydroalanine + 1-butenesulfenate
  unnamed reaction, rxn45456; MetaCyc RXN-12632
(5E)-3-imino-4-sulfanyl-5-(sulfanylmethylidene)pyrrolidin-2-one <=> H+ + dithioholothin
  unnamed reaction, rxn45457; MetaCyc RXN-16871
D-Serine <=> H2O + Dehydroalanine
  unnamed reaction, rxn45458; MetaCyc RXN-15581; Rhea 43008, 43009, 43010, 43011
Lipid IV(A) + CPD-17523 <=> 2-Acylglycero-Phosphocholines + lipid IVB
  unnamed reaction, rxn45459; MetaCyc RXN-16275
ATP + L-Alanine + ACP <=> PPi + AMP
  unnamed reaction, rxn45461; MetaCyc RXN-19479, RXN-19481; not balanced as written (MI:C:-14/H:-28/N:-3/O:-8/P:-1/R:-1/S:-1|CI:1)
O2 + Tetrahomomethionine + Reduced flavin <=> H2O + 2 H+ + Flavin + N-hydroxy-tetrahomomethionine
  unnamed reaction, rxn45462; MetaCyc RXN-12989
H2O + S-Adenosyl-L-methionine + 7-hydroxy-bacteriochlorophyllide-c <=> L-Methionine + H+ + 5'-Deoxyadenosine + 7-dihydroxy-bacteriochlorophyllide-c
  unnamed reaction, rxn45465; MetaCyc RXN-18412
O2 + Reduced flavin + Tryprostatin B <=> 2 H2O + H+ + Flavin + demethoxyfumitremorgin C
  unnamed reaction, rxn45466; MetaCyc RXN-14416
2 O2 + (+)-Valencene + 2 Reduced flavin <=> 3 H2O + 2 H+ + 2 Flavin + Nootkatone
  unnamed reaction, rxn45470; MetaCyc RXN-19789
O2 + RH + Reduced flavin <=> H2O + Flavin + Alcohols
  unnamed reaction, rxn45471; MetaCyc UNSPECIFIC-MONOOXYGENASE-RXN; not balanced as written (CI:-1)
UDP-glucose + Flavonol-glucosyl-glucosides <=> UDP + H+ + Flavonol-glucosyl-glucosyl-glucosides
  unnamed reaction, rxn45472; MetaCyc 2.4.1.240-RXN; Rhea 23544, 23545, 23546, 23547
H2O + 4-(Phosphonooxy)-L-threonine => Phosphate + 4-Hydroxy-L-threonine
  unnamed reaction, rxn45473; dG'0 -3.6 +/- 0.3 kcal/mol (eQuilibrator); MetaCyc RXN-14125
H+ + RH + Alkyl-Hydro-Peroxides <=> 2 Alcohols
  unnamed reaction, rxn45474; MetaCyc RXN-11819; not balanced as written (CI:-1)
S-Adenosyl-L-methionine + 3',4',5-Trihydroxy-3,6,7-trimethoxyflavone <=> S-Adenosyl-homocysteine + 2 H+ + 3,6,7,4'-tetramethylquercetagetin
  3,5,7-trimethylquercetagetin 4'-methyltransferase, rxn45475; MetaCyc RXN-13855
S-Adenosyl-L-methionine + 4-methyldotriacontane-3,9,11-triol <=> S-Adenosyl-homocysteine + H+ + 3-methoxy-4-methyldotriacontane-9,11-diol
  unnamed reaction, rxn45476; MetaCyc RXN-17228
NAD + beta-erythro-methylmalate <=> NADH + H+ + Methyloxaloacetate
  unnamed reaction, rxn45477; dG'0 6.4 +/- 0.3 kcal/mol (eQuilibrator); MetaCyc RXN-14121
2 a peptidoglycan dimer (E. faeciums) <=> D-Alanine + a peptidoglycan with D,D cross-link (E. faecium)
  unnamed reaction, rxn45479; MetaCyc RXN-11351; not balanced as written (MI:C:-55/H:-91/O:-6/P:-2/R:3|CI:2)
H+ + (2Z,4Z)-2-hydroxy-5-carboxymuconate-6-semialdehyde => CO2 + 2-Hydroxymuconic semialdehyde
  unnamed reaction, rxn45480; MetaCyc RXN-10883
H2O + 4-deoxy-beta-D-delta4-GlcAp-(1->3)-D-GlcNAc6S <=> 5-Dehydro-4-deoxy-D-glucuronate + N-Acetyl-D-glucosamine 6-sulfate
  unnamed reaction, rxn45481; dG'0 -2.7 +/- 0.5 kcal/mol (eQuilibrator); MetaCyc RXN-16512
H+ + Diphosphoryl hexaacyl lipid A + L-1-PHOSPHATIDYL-ETHANOLAMINE <=> 1,2-Diacyl-sn-glycerol + Lipid-A-1-2-aminoethyl-PP
  unnamed reaction, rxn45482; MetaCyc RXN-16283
O2 + Hercynine + Selenocysteine => H2O + hercynylselenocysteine
  unnamed reaction, rxn45483; MetaCyc RXN-15803; not balanced as written (MI:O:-1)
NAD + 3-(3'-Methylthio)propylmalate <=> NADH + CO2 + 2-Oxo-6-methylthiohexanoic acid
  unnamed reaction, rxn45484; MetaCyc RXNQT-4165
L-Methionine + 5'-Deoxyadenosine + cob(III)alamin + 2-methyldiplopterol => S-Adenosyl-L-methionine + 22-Hopanol + Methylcobalamin
  unnamed reaction, rxn45485; MetaCyc RXN-13535; not balanced as written (MI:-:-1)
O2 + Dihomomethionine + Reduced flavin <=> H2O + 2 H+ + Flavin + N-hydroxydihomomethionine
  unnamed reaction, rxn45486; MetaCyc RXN-13017
NADPH + O2 + H+ + 20-deoxo-20-dihydrorosamicin => H2O + NADP + 20-dihydrorosamicin
  unnamed reaction, rxn45487; MetaCyc RXN-16754
O2 + 4,4'-Diaponeurosporene + Donor-H2 <=> H2O + Acceptor + 4,4'-diaponeurosporen-1-ol
  unnamed reaction, rxn45489; MetaCyc RXN-19152; not balanced as written (CPDFORMERROR)
ATP + CoA + Octadec-9-ene-1,18-dioic-acid <=> PPi + AMP + 18-carboxyl oleoyl-CoA
  unnamed reaction, rxn45490; dG'0 -3.2 +/- 1.6 kcal/mol (dGPredictor); MetaCyc RXN-16418
H2O2 + L-Methionine => H2O + L-Methionine (R)-S-oxide
  unnamed reaction, rxn45491; MetaCyc RXN0-7188
3 ATP + Glycine + 2 L-Serine + Fe+3 + 3 methylglutaconyl hydroxy ornithine <=> 3 H2O + 3 PPi + 3 AMP + 4 H+ + ferrichrome A
  unnamed reaction, rxn45492; MetaCyc RXN-15951
11a-hydroxytetracycline <=> 11a-hydroxytetracycline-6,12-hemiketal
  unnamed reaction, rxn45493; MetaCyc RXN-17968
O2 + (-)-8-Demethylmaritidine + Reduced flavin <=> 2 H2O + H+ + Vittatine + Flavin
  unnamed reaction, rxn45496; MetaCyc RXN-18136
(2,3-Dihydroxybenzoyl)adenylate + ACP <=> AMP + 2 H+ + 2,3-dihydroxybenzoate-VibB
  unnamed reaction, rxn45500; MetaCyc RXN-10991, RXN-19446, RXN-19449, RXN0-6442; not balanced as written (CI:1)
2 H+ + 2 Malonyl-CoA + Hexanoyl-CoA <=> 2 CoA + 2 CO2 + 3,5-dioxodecanoyl-CoA
  olivetol synthase (triketide synthase), rxn45502; MetaCyc RXN-13662
H+ + Farnesyldiphosphate + (31R)-8-ethyl-12-methylbacteriochlorophyllide d <=> PPi + (31R)-8-ethyl-12-methylbacteriochlorophyll d
  unnamed reaction, rxn45503; MetaCyc RXN-17437
2 NADP + Cinchonine + Cinchonidine <=> 2 NADPH + 4 H+ + 2 Cinchoninone
  unnamed reaction, rxn45504; MetaCyc RXN-9211
O2 + 4-methylgentisate => H+ + (2E)-3-methyl-4,6-dioxohept-2-enedioate
  unnamed reaction, rxn45505; MetaCyc RXN-16947
L-alanyl-L-glutamyl-L-alanyl-AmbE <=> L-alanyl-AMB-L-alanyl-AmbE
  unnamed reaction, rxn45506; MetaCyc RXN-18808; not balanced as written (MI:H:1/O:-1|CI:1)
NADPH + O2 + 2 H+ + 3,4-Dichloroaniline => NADP + NH3 + 3,4-dichlorocatechol
  chloroaniline dioxygenase, rxn45508; MetaCyc RXN-15527
O2 + 7-Methylthioheptanaldoxime + Reduced flavin <=> H2O + H+ + Flavin + 7-methylthioheptanonitrile oxide
  unnamed reaction, rxn45509; MetaCyc RXN-11417
O2 + Reduced flavin + Flavonoids <=> H2O + Flavin
  unnamed reaction, rxn45510; MetaCyc FLAVONOID-3-MONOOXYGENASE-RXN; not balanced as written (CPDFORMERROR)
O2 + 2 H+ + 2 FERROCYTOCHROME-B5 + Oleoyl-groups <=> H2O + 2 FERRICYTOCHROME-B5 + CPD-17396
  unnamed reaction, rxn45511; MetaCyc RXN-16148
O2 + 7,8-dihydropterin => H2O2 + Pterin
  unnamed reaction, rxn45512; MetaCyc RXN-15269
O2 + Rotenone + Donor-H2 <=> H2O + Acceptor + 3'-hydroxyrotenone
  unnamed reaction, rxn45513; MetaCyc RXN-9062; not balanced as written (CPDFORMERROR)
S-Adenosyl-L-methionine + 5-hydroxy-desmethylanthrotainin <=> S-Adenosyl-homocysteine + H+ + 5-hydroxyanthrotainin
  unnamed reaction, rxn45515; MetaCyc RXN-16581
H+ + aurachin B epoxide <=> aurachin A
  unnamed reaction, rxn45516; MetaCyc RXN-15028
GTP + sisomicin <=> GDP + H+ + sisomicin 2''-phosphate
  unnamed reaction, rxn45517; dG'0 4.4 +/- 0.6 kcal/mol (eQuilibrator); MetaCyc RXN-16736
H2O + Coalpha-[alpha-(2-methyladenin-9-yl)]-Cobeta-adenosylcobamide 5'-phosphate <=> Phosphate + Coalpha-[alpha-(2-methyladenin-7-yl)]-Cobeta-adenosylcobamide
  unnamed reaction, rxn45519; MetaCyc RXN-19319; not balanced as written (MI:-:1|CI:-1)
cytosinine => cytosyl-4'-amino-beta-D-glucuronate
  unnamed reaction, rxn45522; MetaCyc RXN-15930; not balanced as written (MI:H:-2/O:-2)
2 O2 + Myxocoxanthin + 2 Donor-H2 <=> 3 H2O + 2 Acceptor + deoxyflexixanthin
  unnamed reaction, rxn45523; MetaCyc RXN-19179; not balanced as written (CPDFORMERROR)
ATP + CoA + Pseudomonic-Acids <=> PPi + AMP + Pseudomonoyl-CoAs
  unnamed reaction, rxn45525; MetaCyc RXN-17564
4-[(E)-2-(methylamino)ethenyl]phenol <=> 4-[(2Z)-2-(methylimino)ethyl]phenol
  unnamed reaction, rxn45529; MetaCyc RXN-15193
2 L-Cysteine <=> H+ + H2S + Lanthionine
  unnamed reaction, rxn45530; MetaCyc RXN66-534; Rhea 68648, 68649, 68650, 68651
H2O + Formyl-methanofurans <=> Formate + Methanofurans
  unnamed reaction, rxn45531; MetaCyc RXN-14028
NADP + Dihydrolipoamide <=> NADPH + H+ + Lipoamide
  unnamed reaction, rxn45532; dG'0 0.2 +/- 1.6 kcal/mol (dGPredictor); MetaCyc RXN-18329
O2 + 2 H+ + Antheraxanthin + 2 Reduced-ferredoxins <=> H2O + Violaxanthin + 2 Oxidized-ferredoxins
  zeaxanthin,NAD(P)H:oxygen oxidoreductase, rxn45533; MetaCyc RXN-7979
H2O + (2R)-4-hydroxy-7-methoxy-3-oxo-3,4-dihydro-2H-1,4-benzoxazin-2-yl beta-D-glucopyranoside => D-Glucose + DIMBOA
  unnamed reaction, rxn45536; MetaCyc RXN-7082
NADPH + O2 + H+ + Aurachin D => H2O + NADP + 9'-hydroxy-aurachin D
  unnamed reaction, rxn45537; MetaCyc RXN-15023
Cob(II)yrinate diamide + RH <=> cob(II)yrinate a,c-diamide-[corrinoid adenosyltranferase]
  unnamed reaction, rxn45538; MetaCyc RXN-19344; not balanced as written (MI:-:-5|CI:1)
S-Adenosyl-L-methionine + a cis-delta21-39-hydroxy-40-methyl-C59:1-[acp] <=> S-Adenosyl-homocysteine + H+ + a trans-delta20-39-hydroxy-40-methyl-C60:1-[acp]
  cis-delta21-39-hydroxy-40-methyl-C59:1-[acp] synthase, rxn45540; MetaCyc RXN1G-3660
3-phosphoadenylylsulfate + sLex-Antigen <=> Adenosine 3-5-bisphosphate + H+
  unnamed reaction, rxn45541; MetaCyc RXN-18262; not balanced as written (MI:C:-31/H:-49/N:-2/O:-26/R:-1/S:-1|CI:2)
Glycine + L-Alanine + H+ + ACP + Fatty-Acids <=> 3 H2O + Acyl-alanylglycinyl-SfmB
  unnamed reaction, rxn45542; MetaCyc RXN-16725; not balanced as written (MI:C:3/H:3/N:1/O:1/R:1|CI:1)
ATP + 2-amino-6-[1-hydroxyethyl]-7-methyl-7,8-dihydropterin <=> AMP + H+ + [1-(2-amino-7-methyl-4-oxo-7,8-dihydro-3H-pteridin-6-yl)]ethyl diphosphate
  unnamed reaction, rxn45543; MetaCyc RXN-15733
H2S2O3 + 2 Cytochromes-C-Oxidized + L-Cysteine-Desulfurases <=> 2 H+ + 2 Cytochromes-C-Reduced + SoxY-Thiocysteine-Sulfate
  SoxXA, rxn45544; MetaCyc RXN-11951
CMP-N-acetylneuraminate + CPD-19631 <=> CMP + H+ + Ganglioside-GM1b
  unnamed reaction, rxn45548; MetaCyc RXN-18287
NAD + Pimelyl-[acyl-carrier protein] methyl ester <=> NADH + H+ + Enoylpimeloyl-ACP-methyl-esters
  unnamed reaction, rxn45550; MetaCyc RXN-11482; not balanced as written (MI:C:14/H:25/N:3/O:8/P:1/R:1)
O-Acetyl-ADP-ribose <=> 3''-O-acetyl-ADP-ribose
  unnamed reaction, rxn45551; dG'0 0.0 +/- 0.0 kcal/mol (eQuilibrator); MetaCyc RXN-19921
Formaldehyde + THF-GLU-N <=> H2O
  unnamed reaction, rxn45552; MetaCyc RXN-2881; not balanced as written (MI:C:-20/H:-21/N:-7/O:-5/R:-1|CI:1)
all-trans-Heptaprenyl diphosphate => PPi + beta-heptaprene
  unnamed reaction, rxn45553; MetaCyc RXN-18980; Rhea 54508, 54509, 54510, 54511
H2O + Nalpha-[(2E)-3-methylhex-2-enoyl]-L-glutamine <=> L-Glutamine + (2E)-3-methylhex-2-enoate
  unnamed reaction, rxn45554; MetaCyc RXN-19539; Rhea 60040, 60041, 60042, 60043
2,5,7-trihydroxyflavanone <=> 1-phenyl-3-(2,4,6-trihydroxyphenyl)propane-1,3-dione
  unnamed reaction, rxn45555; MetaCyc RXN-14084
Acetyl-CoA + 7-carboxy-4-methyl-5-oxoheptanoyl-CoA <=> CoA + 9-carboxy-6-methyl-3,7-dioxononanoyl-CoA
  unnamed reaction, rxn45558; dG'0 7.4 +/- 0.4 kcal/mol (eQuilibrator); MetaCyc RXN-19800; Rhea 66368, 66369, 66370, 66371
ETF-Oxidized + (7Z)-tetradec-7-enoyl-CoA <=> ETF-Reduced + (2E,7Z)-tetradecenoyl-CoA
  unnamed reaction, rxn45559; MetaCyc RXN-17792
2 O2 + H+ + 3-chloro-4-(2-amino-3-chlorophenyl)pyrrole + NADH-P-OR-NOP <=> 2 H2O + Pyrrolnitrin + NAD-P-OR-NOP
  unnamed reaction, rxn45560; MetaCyc RXN-11794
trans-4-Hydroxy-L-proline + NAD-P-OR-NOP <=> 2 H+ + 3-Hydroxy-L-1-pyrroline-5-carboxylate + NADH-P-OR-NOP
  unnamed reaction, rxn45561; MetaCyc RXN66-546
H2O + N-(3-oxo-dodecanoyl)-L-homoserine lactone <=> 3-Oxododecanoate + L-Homoserine lactone
  Acyl-homoserine-lactone acylase, rxn45562; dG'0 -1.7 +/- 0.5 kcal/mol (eQuilibrator); MetaCyc RXN-10042
H2O2 + 2 2-[2-(3,4-dihydroxyphenyl)ethenyl]-6-hydroxy-pyran-4-one => 2 H2O + 3,14'-bihispidinyl
  unnamed reaction, rxn45563; MetaCyc RXN-19129
NAD + L-Gulose <=> NADH + H+ + L-Gulonolactone
  L-gulose 1-dehydrogenase, rxn45565; dG'0 -3.7 +/- 1.2 kcal/mol (openTECR); MetaCyc RXN4FS-10
O2 + 2-Oxoglutarate + fusicocca-2,10(14)-diene-8beta,16-diol => H2O + CO2 + Succinate + 8beta-hydroxyfusicocca-1,10(14)-diene-16-al
  unnamed reaction, rxn45567; MetaCyc RXN-15600
Malonyl-CoA + Meglutol <=> HMG-CoA + Malonate
  unnamed reaction, rxn45568; dG'0 0.4 +/- 0.0 kcal/mol (eQuilibrator); MetaCyc RXN-14051; Rhea 24948, 24949, 24950, 24951
H2O + Alpha-1-3-Branched-Arabinans <=> alpha-L-Arabinose + 1-5-L-Arabinooligosaccharides
  unnamed reaction, rxn45569; MetaCyc RXN-19757
H2O + O2 + 3-amino-2-butanol => 4 CO2 + NH3
  unnamed reaction, rxn45570; dG'0 -290.4 +/- 0.9 kcal/mol (Group contribution); MetaCyc RXN-15019; not balanced as written (MI:H:-10/O:4)
Malonyl-CoA + Holo-malonate-decarboxylases <=> CoA + Malonate-Decarboxylases-Malonyl-Form
  unnamed reaction, rxn45571; MetaCyc RXN-9728
Mycothiol + Mycothiol-mycoredoxin-mixed-disulfides <=> Mycothione + L-Cysteine-Desulfurases
  mycothiol:mycothiol-mycoredoxin disulfide mycothiol transferase, rxn45572; MetaCyc RXN-11188
O2 + Adonixanthin + Donor-H2 <=> H2O + Acceptor + 3,3',4'-trihydroxy-4-keto-beta,beta-carotene
  unnamed reaction, rxn45573; MetaCyc RXN-18967; not balanced as written (CPDFORMERROR)
H2O + S-(4-hydroxy-3-methylbutan-2-yl)-L-cysteinylglycine <=> Glycine + S-(4-hydroxy-3-methylbutan-2-yl)-L-cysteine
  unnamed reaction, rxn45574; dG'0 -2.4 +/- 0.6 kcal/mol (eQuilibrator); MetaCyc RXN-19564
H2O + Nornicotine + 2 Acceptor <=> H+ + demethylcotinine + 2 Donor-H2
  unnamed reaction, rxn45575; MetaCyc RXN66-103; not balanced as written (CPDFORMERROR)
NADPH + H+ + 2-trans, 4-cis-undecadienoyl-CoA => NADP + (3E)-undec-3-enoyl-CoA
  unnamed reaction, rxn45576; dG'0 -15.5 +/- 0.4 kcal/mol (eQuilibrator); MetaCyc RXN-14776
O2 + Kaurenol + Reduced flavin <=> 2 H2O + H+ + Kaurenal + Flavin
  ent-kaur-16-ene,NADPH:oxygen oxidoreductase (hydroxylating), rxn45578; MetaCyc RXN-5242; also called ent-kaurenol 19-dehydrogenase
CMP-N-acetylneuraminate + Core1 <=> CMP + H+ + alpha-N-Acetylneuraminyl-2,3-beta-D-galactosyl-1,3-N-acetyl-alpha-D- galactosaminyl-R
  unnamed reaction, rxn45579; MetaCyc 2.4.99.4-RXN
Acetyl-CoA + 5-carboxy-2-methyl-3-oxopentanoyl-CoA <=> CoA + 7-carboxy-4-methyl-3,5-dioxoheptanoyl-CoA
  unnamed reaction, rxn45581; dG'0 7.4 +/- 0.4 kcal/mol (eQuilibrator); MetaCyc RXN-19804
H2O + O2 + Protein-5-hydroxy-L-lysine <=> NH3 + H2O2 + Protein-2-amino-5-hydroxy-6-oxohexanoate
  unnamed reaction, rxn45583; MetaCyc RXN-18950
H+ + RH + (8Z,11Z,14Z,17Z)-Icosatetraenoyl-CoA <=> CoA + CPD-17281
  unnamed reaction, rxn45584; MetaCyc RXN-16042; not balanced as written (CI:-1)
Palmitoyl-CoA + BCCP-monomers <=> CoA + H+ + N-palmitoylglycoproteins
  unnamed reaction, rxn45585; MetaCyc GLYCOPROTEIN-N-PALMITOYLTRANSFERASE-RXN
Quercetin + UDP-D-galactopyranose => UDP + 2 H+ + Hyperin
  quercetin 3-O-glactosyltransferase, rxn45587; MetaCyc RXN-14109
NAD + 3-deacetyl-3-(1-hydroxyethyl)-bacteriochlorophyllide g <=> NADH + H+ + bacteriochlorophyllide b
  unnamed reaction, rxn45588; MetaCyc RXN-17479
H2O + Strictosidine => CO2 + 7 H+ + Strictosamide
  unnamed reaction, rxn45589; MetaCyc RXN-10859; not balanced as written (CI:6)
H2O + Panose => D-Glucose + Brachiose
  unnamed reaction, rxn45590; dG'0 -4.5 +/- 1.7 kcal/mol (dGPredictor); MetaCyc RXN-16612
O2 + FADH2 + (1E,3S,4Z)-7-amino-1-{3-[(1E)-prop-1-en-1-yl]oxiran-2-yl}hepta-1,4-dien-3-ol => H2O + FAD + (1S,2Z)-5-amino-1-(3-{3-[(1E)-prop-1-en-1-yl]oxiran-2-yl}oxiran-2-yl)pent-2-en-1-ol
  unnamed reaction, rxn45591; MetaCyc RXN-18635
H+ + 6alpha-germacrene A acid => H2O + Costunolide
  unnamed reaction, rxn45592; MetaCyc RXN-15459; Rhea 56992, 56993, 56994, 56995
H2O + (R)-N-formyl-beta-hydroxy-L-kynurenine => Formate + H+ + (2S,3R)-4-(2-aminophenyl)-2-amino-3-hydroxy-4-oxobutanoate
  unnamed reaction, rxn45594; MetaCyc RXN-17150
H2O + L-leucyl-blasticidin S <=> L-Leucine + Blasticidin S
  unnamed reaction, rxn45595; MetaCyc RXN-15935
O2 + 2 H+ + 4 Reduced-ferredoxins + 2 3,5-dibromobenzene-1,2-diol <=> 2 H2O + HBr + 4 Oxidized-ferredoxins + 5-bromo-3-(2,4-dibromo-6-hydroxyphenoxy)benzene-1,2-diol
  unnamed reaction, rxn45596; MetaCyc RXN-19116
Malonyl-acyl-carrierprotein- + a cis,cis-delta5,17-C36:2-[acp] <=> CO2 + ACP + a cis,cis-delta7,19-3-oxo-C38:2-[acp]
  cis,cis-delta7,19-3-oxo-C38:2-[acyl-carrier protein] synthase, rxn45597; MetaCyc RXN1G-89
O2 + Reduced flavin + N-hydroxy-L-valine <=> H2O + H+ + Flavin + N,N-dihydroxy-L-valine
  CYP79D2, rxn45599; MetaCyc RXN-5064
(3E,5E,7E,10R,12R,13E,17R,18S,22S)-22-ethyl-10,12,18-trihydroxy-17-methyl-1-oxacyclodocosa-3,5,7,13-tetraene-2,16-dione => H2O + (3E,5E,7E,10R,12Z,14E,17R,18S,22S)-22-ethyl-10,18-dihydroxy-17-methyl-1-oxacyclodocosa-3,5,7,12,14-pentaene-2,16-dione
  unnamed reaction, rxn45600; MetaCyc RXN-13627
3-phosphoadenylylsulfate + Brassinolide <=> Adenosine 3-5-bisphosphate + H+ + brassinolide 22-O-sulfate
  unnamed reaction, rxn45601; MetaCyc RXN-10875